Curated chemical-gene interactions, Comparative Toxicogenomics Database
Organism: Jenynsia multidentata

The compound results in increased activity of protein:
- CAT, GSR (PMID 18214911)

Compound: 4-dichlorobenzene (MeSH C018511)
